# MAL32, alpha-glucosidase MAL32 (Saccharomyces cerevisiae S288c)

Lipid-related gene in the LIPID MAPS Proteome Database (LMP007338). Gene ID 852602. UniProt P38158.

Synonyms: -
Alternate names: alpha-glucosidase MAL32
EC Number: 3.2.1.20
Catalytic Activity: Hydrolysis of terminal, non-reducing (1->4)- linked alpha-D-glucose residues with release of alpha-D-glucose.
Similarity: Belongs to the glycosyl hydrolase 13 family. {ECO:0000305}.
KEGG pathways: Metabolic pathways; Starch and sucrose metabolism
BioCyc pathways: glycogen degradation
Reactome pathways: Amino acid transport across the plasma membrane
GO function: alpha-1,4-glucosidase activity (ISS); cation binding (IEA); glucan 1,4-alpha-maltotriohydrolase activity (IDA); maltose alpha-glucosidase activity (IDA); sucrose alpha-glucosidase activity (IDA)
GO process: maltose catabolic process (IGI); sucrose catabolic process (IGI)
Domains: Glycoside hydrolase superfamily; Glycoside hydrolase, catalytic domain; Glycoside hydrolase, family 13; Glycosyl hydrolase, family 13, all-beta; Glycosyl hydrolase, family 13, catalytic domain; Glycosyl hydrolase, family 13, subfamily, catalytic domain